Pathway figure: Nutrigenomic profiling of reduced specification diets and phytogenic inclusion effects on critical toll-like receptor signaling, mitogen-activated protein kinase-apoptosis, and PI3K-Akt-mTOR gene components along the broiler gut
Paper: Nutrigenomic profiling of reduced specification diets and phytogenic inclusion effects on critical toll-like receptor signaling, mitogen-activated protein kinase-apoptosis, and PI3K-Akt-mTOR gene components along the broiler gut. Eirini Griela, et al. Poult Sci. 2023 Jun;102(6):102675. PMC10141502, F1
Candidate Homo sapiens genes, from OCR of the figure and alias matching: LITAF, IL6, LTA, TLR4, FAS, MYD88, HRAS, TSC2, TRAF6, CHUK, TLR3, IRF3

Caption: Different signaling pathways link TLRs to MAPK and mTOR in broilers. TLR3 through TRIF (MyD88-independent pathway) activates the IRF3-dependent secretion of IFNW. TLR2 and TLR4 stimulate, through MyD88-dependent pathway, the CHUK and MAPK9 which trigger NFkB1 and AP-1(Fos/Jun) respectively that contribute to subsequent production of proinflammatory cytokines. In this pathway are also involved PI3K and AKT1 which trigger CHUK to stimulate mTOR pathway and inhibit TSC2 which induced by AMPK. Also, G-proteins activate HRAS and through MAPK pathway they induce Fos/Jun dimer to express proinflammatory cytokines. MAPK pathways induce ARE-mediated gene expression with the stimulation of Nrf2. Initiated IL6 signaling can activate HRAS and PI3K/AKT signaling pathways. TNF-α as well as TGF and APO1 induce apoptosis, whereas LITAF also activates NFkB1 and expression of prosurvival genes. LTA = lipoteichoic acid; LPS = lipopolysaccharide; TLR2 = toll-like receptor 2; TLR3 = toll-like receptor 3; TLR4 = toll-like receptor 4; TRIF = toll-like receptor adaptor molecule 1; MyD88 = myeloid differentiation primary response 88; IRF3 = interferon regulatory factor 3; NFkB1 = nuclear factor kappa B subunit 1; IL6 = interleukin 6; IL8 = interleukin 8; IFNW = interferon beta; LITAF = lipopolysaccharide-induced TNF Factor; TGF = transforming growth factor; APO-1/FAS = Fas cell surface death receptor; HRAS = HRas proto-oncogene, GTPase; MEK = mitogen-activated protein kinase; MAPK = mitogen-activated protein kinase; CHUK = conserved helix-loop-helix ubiquitous kinase; FOS = Fos proto-oncogene, AP-1 transcription factor subunit; JUN = Jun proto-oncogene AP-1 transcription factor subunit; PIK3 = phosphatidylinositol-4,5-bisphosphate 3-kinase; AKT1 = RAC-alpha serine/threonine-protein kinase; AMPK = 5′-adenosine monophosphate-activated protein kinase PRKAA1; TSC2 = tuberous sclerosis 2; mTOR = mechanistic target of rapamycin; 4E-BP1 = eukaryotic translation initiation factor 4E binding protein 1; S6K1 = ribosomal protein S6 kinase B1.
